Pathway: L-valine biosynthesis
Organism: Burkholderia mallei (strain NCTC 10229)

Class: Amino-acid biosynthesis

Sub-pathway: L-valine from pyruvate
Step 2 of 4: Ketol-acid reductoisomerase (NADP(+)), gene ilvC (BMA10229_A0751), UniProt A2S472, EC 1.1.1.86
  (2R)-2,3-dihydroxy-3-methylbutanoate + NADP(+) = (2S)-2-acetolactate + NADPH + H(+) [RHEA:22068]
  (2R,3R)-2,3-dihydroxy-3-methylpentanoate + NADP(+) = (S)-2-ethyl-2-hydroxy-3-oxobutanoate + NADPH + H(+) [RHEA:13493]
  Cofactors: Mg(2+)
  Evidence for the pathway: by sequence model
Step 3 of 4: Dihydroxy-acid dehydratase, gene ilvD (BMA10229_A2952), UniProt A2SAC7, EC 4.2.1.9
  (2R)-2,3-dihydroxy-3-methylbutanoate => 3-methyl-2-oxobutanoate + H2O [RHEA:24809]
  (2R,3R)-2,3-dihydroxy-3-methylpentanoate => (S)-3-methyl-2-oxopentanoate + H2O [RHEA:27694]
  Cofactors: [2Fe-2S] cluster, Mg(2+)
  Evidence for the pathway: by sequence model
